OXT
Organism: Homo sapiens
Protein name: Oxytocin-neurophysin 1 proprotein

Receptors in cell-cell communication lists:
- OXTR (Oxytocin receptor): listed by Baccin 2019 (via LIANA), CellCall (via LIANA), CellChatDB (via LIANA), CellChatDB v2, CellPhoneDB (via LIANA), CellPhoneDB v5, CellTalkDB, Cellinker (via LIANA), ConnectomeDB2025, EMBRACE (via LIANA), Guide to Pharmacology (via LIANA), HPMR (via LIANA), ICELLNET v2, LIANA consensus, LRdb, NicheNet v1, NicheNet v2, OmniPath ligrecextra, Pavlicev 2017, Qiao 2014, Ramilowski 2015, connectomeDB2020, iTALK; OXT signalling; secreted signaling; KEGG: hsa04080; Signaling by Oxytocin; ligand-receptor; secreted ligand; literature supported; stimulation; PMID 30737392, 10519430, 1313946, 7774575, 12660315, 16158071, 7475979, 8955347, 10698266, 35241813, 35851571
- AVPR1A (Vasopressin V1a receptor): listed by Baccin 2019 (via LIANA), CellPhoneDB v5, CellTalkDB, Cellinker (via LIANA), ConnectomeDB2025, EMBRACE (via LIANA), Guide to Pharmacology (via LIANA), ICELLNET v2, LIANA consensus, LRdb, NicheNet v1, NicheNet v2, OmniPath ligrecextra, Pavlicev 2017, Ramilowski 2015, connectomeDB2020, iTALK; Signaling by Oxytocin; ligand-receptor; GPCR; secreted ligand; literature supported; stimulation; PMID 30737392, 8106369, 9884074, 9334232, 9322919, 9459574, 9264324, 10519430, 12660315, 31664130
- AVPR2 (Vasopressin V2 receptor): listed by Baccin 2019 (via LIANA), CellPhoneDB v5, CellTalkDB, ConnectomeDB2025, EMBRACE (via LIANA), Guide to Pharmacology (via LIANA), ICELLNET v2, LIANA consensus, LRdb, NicheNet v1, NicheNet v2, OmniPath ligrecextra, Pavlicev 2017, Ramilowski 2015, connectomeDB2020, iTALK; Signaling by Oxytocin; ligand-receptor; GPCR; secreted ligand; literature supported; stimulation; PMID 30737392, 9884074, 9322919, 9459574, 9264324, 7774575, 12660315
- AVPR1B (Vasopressin V1b receptor): listed by Baccin 2019 (via LIANA), CellPhoneDB v5, CellTalkDB, ConnectomeDB2025, Guide to Pharmacology (via LIANA), ICELLNET v2, LIANA consensus, LRdb, NicheNet v1, NicheNet v2, OmniPath ligrecextra, Pavlicev 2017, Ramilowski 2015, connectomeDB2020, iTALK; Signaling by Oxytocin; ligand-receptor; GPCR; secreted ligand; inferred from the human pair; literature supported; stimulation; PMID 30737392, 16158071, 9884074, 9322919, 9459574, 9264324, 17283236
- ADRA1A (Alpha-1A adrenergic receptor): listed by NicheNet v1; predicted
- ADRA1B (Alpha-1B adrenergic receptor): listed by NicheNet v1; predicted
- ADRA1D (Alpha-1D adrenergic receptor): listed by NicheNet v1; predicted
- AGTR1 (Type-1 angiotensin II receptor): listed by NicheNet v1; predicted
- BDKRB1 (B1 bradykinin receptor): listed by NicheNet v1; predicted
- BDKRB2 (B2 bradykinin receptor): listed by NicheNet v1; predicted
- CASR (Extracellular calcium-sensing receptor): listed by NicheNet v1; predicted
- CCKAR (Cholecystokinin receptor type A): listed by NicheNet v1; predicted
- CCKBR (Gastrin/cholecystokinin type B receptor): listed by NicheNet v1; predicted
- CHRM1 (Muscarinic acetylcholine receptor M1): listed by NicheNet v1; predicted
- CHRM3 (Muscarinic acetylcholine receptor M3): listed by NicheNet v1; predicted
- CHRM5 (Muscarinic acetylcholine receptor M5): listed by NicheNet v1; predicted
- CYSLTR1 (Cysteinyl leukotriene receptor 1): listed by NicheNet v1; predicted
- CYSLTR2 (Cysteinyl leukotriene receptor 2): listed by NicheNet v1; predicted
- EDNRA (Endothelin-1 receptor): listed by NicheNet v1; predicted
- EDNRB (Endothelin receptor type B): listed by NicheNet v1; predicted
- ESR2 (Estrogen receptor beta): listed by NicheNet v1; predicted
- F2R (Proteinase-activated receptor 1): listed by NicheNet v1; predicted
- F2RL1 (Proteinase-activated receptor 2): listed by NicheNet v1; predicted
- F2RL2 (Proteinase-activated receptor 3): listed by NicheNet v1; predicted
- F2RL3 (Proteinase-activated receptor 4): listed by NicheNet v1; predicted
- FFAR1 (Free fatty acid receptor 1): listed by NicheNet v1; predicted
- FFAR2 (Free fatty acid receptor 2): listed by NicheNet v1; predicted
- FFAR3 (Free fatty acid receptor 3): listed by NicheNet v1; predicted
- FPR2 (N-formyl peptide receptor 2): listed by NicheNet v1; predicted
- GCGR (Glucagon receptor): listed by NicheNet v1; predicted
- GHSR (Growth hormone secretagogue receptor type 1): listed by NicheNet v1; predicted
- GNRHR (Gonadotropin-releasing hormone receptor): listed by NicheNet v1; predicted
- GPR132 (Probable G protein-coupled receptor 132): listed by NicheNet v1; predicted
- GPR17 (Uracil nucleotide/cysteinyl leukotriene receptor): listed by NicheNet v1; predicted
- GPR4 (G protein-coupled receptor 4): listed by NicheNet v1; predicted
- GPR65 (G protein-coupled receptor 65): listed by NicheNet v1; predicted
- GPR68 (G protein-coupled receptor 68): listed by NicheNet v1; predicted
- GPRC6A (G protein-coupled receptor family C group 6 member A): listed by NicheNet v1; predicted
- GRM1 (Metabotropic glutamate receptor 1): listed by NicheNet v1; predicted
- GRM5 (Metabotropic glutamate receptor 5): listed by NicheNet v1; predicted
- GRPR (Gastrin-releasing peptide receptor): listed by NicheNet v1; predicted
- HCRTR1 (Orexin/Hypocretin receptor type 1): listed by NicheNet v1; predicted
- HCRTR2 (Orexin receptor type 2): listed by NicheNet v1; predicted
- HRH1 (Histamine H1 receptor): listed by NicheNet v1; predicted
- HTR2A (5-hydroxytryptamine receptor 2A): listed by NicheNet v1; predicted
- HTR2B (5-hydroxytryptamine receptor 2B): listed by NicheNet v1; predicted
- HTR2C (5-hydroxytryptamine receptor 2C): listed by NicheNet v1; predicted
- KISS1R (KiSS-1 receptor): listed by NicheNet v1; predicted
- LPAR1 (Lysophosphatidic acid receptor 1): listed by NicheNet v1; predicted
- LPAR2 (Lysophosphatidic acid receptor 2): listed by NicheNet v1; predicted
- LPAR3 (Lysophosphatidic acid receptor 3): listed by NicheNet v1; predicted
- LPAR4 (Lysophosphatidic acid receptor 4): listed by NicheNet v1; predicted
- LPAR5 (Lysophosphatidic acid receptor 5): listed by NicheNet v1; predicted
- LPAR6 (Lysophosphatidic acid receptor 6): listed by NicheNet v1; predicted
- LTB4R (Leukotriene B4 receptor 1): listed by NicheNet v1; predicted
- LTB4R2 (Leukotriene B4 receptor 2): listed by NicheNet v1; predicted
- MCHR1 (Melanin-concentrating hormone receptor 1): listed by NicheNet v1; predicted
- NMBR (Neuromedin-B receptor): listed by NicheNet v1; predicted
- NMUR1 (Neuromedin-U receptor 1): listed by NicheNet v1; predicted
- NMUR2 (Neuromedin-U receptor 2): listed by NicheNet v1; predicted
- NPFFR1 (Neuropeptide FF receptor 1): listed by NicheNet v1; predicted
- NPFFR2 (Neuropeptide FF receptor 2): listed by NicheNet v1; predicted
- NPSR1 (Neuropeptide S receptor): listed by NicheNet v1; predicted
- NTSR1 (Neurotensin receptor type 1): listed by NicheNet v1; predicted
- NTSR2 (Neurotensin receptor type 2): listed by NicheNet v1; predicted
- OPN4 (Melanopsin): listed by NicheNet v1; predicted
- P2RY1 (P2Y purinoceptor 1): listed by NicheNet v1; predicted
- P2RY10 (Putative P2Y purinoceptor 10): listed by NicheNet v1; predicted
- P2RY2 (P2Y purinoceptor 2): listed by NicheNet v1; predicted
- P2RY6 (P2Y purinoceptor 6): listed by NicheNet v1; predicted
- PROKR1 (Prokineticin receptor 1): listed by NicheNet v1; predicted
- PROKR2 (Prokineticin receptor 2): listed by NicheNet v1; predicted
- PTAFR (Platelet-activating factor receptor): listed by NicheNet v1; predicted
- PTGER1 (Prostaglandin E2 receptor EP1 subtype): listed by NicheNet v1; predicted
- PTGFR (Prostaglandin F2-alpha receptor): listed by NicheNet v1; predicted
- QRFPR (Pyroglutamylated RF-amide peptide receptor): listed by NicheNet v1; predicted
- TACR1 (Substance-P receptor): listed by NicheNet v1; predicted
- TACR2 (Substance-K receptor): listed by NicheNet v1; predicted
- TACR3 (Neuromedin-K receptor): listed by NicheNet v1; predicted
- TBXA2R (Thromboxane A2 receptor): listed by NicheNet v1; predicted
- TRHR (Thyrotropin-releasing hormone receptor): listed by NicheNet v1; predicted
- UTS2R (Urotensin-2 receptor): listed by NicheNet v1; predicted
- XCR1 (Chemokine XC receptor 1): listed by NicheNet v1; predicted